CLCN2 (chloride voltage-gated channel 2)
Homo sapiens, PhosphoSitePlus regulatory sites

Protein type: Channel, chloride; Membrane protein, integral; Membrane protein, multi-pass; Transporter; Transporter, ion channel
UniProt: P51788

Modified sites with a known effect (1):
- S76 phosphorylation: CARCRVCsVRCHKFL | function: activity, induced | PMID 15358127
